A lipid-related gene of Macaca mulatta (LIPID MAPS Proteome Database).

The entry described above is SLC27A6, solute carrier family 27 (fatty acid transporter), member 6 (Macaca mulatta).